Curated chemical-gene interactions, Comparative Toxicogenomics Database
Organism: Homo sapiens

Interactions in context:
- the compound promotes the reaction [MTF1 protein binds to MTF1 protein] (PMID 22057392)

Compound: 1-ethyl-3-(3-dimethylaminopropyl)carbodiimide hydrochloride (MeSH C000613388)
